Adenosylcobalamin biosynthesis in Roseobacter denitrificans (strain ATCC 33942 / OCh 114) (Erythrobacter sp. (strain OCh 114)) (Roseobacter denitrificans)

Class: Cofactor biosynthesis

Member: Cobyric acid synthase, gene cobQ (RD1_2180), UniProt Q167R8
  Function: Catalyzes amidations at positions B, D, E, and G on adenosylcobyrinic A,C-diamide. NH(2) groups are provided by glutamine, and one molecule of ATP is hydrogenolyzed for each amidation.
  Evidence for the pathway: by sequence model
